Penicillin K (cpd17537) in ModelSEED biochemistry

formula C16H25N2O4S, charge -1; SMILES CCCCCCCC(=O)N[C@@H]1C(=O)N2[C@@H]1SC(C)(C)[C@@H]2C(=O)[O-]; InChIKey XVASOOUVMJAZNJ-MBNYWOFBSA-M

Synonyms: Penicillin A; heptylpenicillin; octanoylpenicillin

KEGG C17403; MetaCyc CPD-9122

Formed in:
- H2O [inside] + ATP [inside] + Penicillin K [inside] => ADP [inside] + Phosphate [inside] + H+ [inside] + Penicillin K [outside] (rxn18856, EC 3.6.3.44)
- H2O + Octanoyl-CoA + Isopenicillin N <=> CoA + H+ + L-2-Aminoadipate + Penicillin K (rxn25166, EC 2.3.1.164)